Fatty acid biosynthesis in an organism that the file does not name
Subsystem of OptFlux repository model iCyc792, a genome-scale metabolic model of an organism that the file does not name. It holds 38 reactions and 23 genes.
The model file names no subsystems; reactions are grouped by the subsystem or pathway that their identifiers have in BiGG, VMH, KEGG or MetaCyc, so a group may be only a fragment of its pathway.

1. Acetyl-CoA:carbon-dioxide ligase (ADP-forming) (rxn00533), EC 6.4.1.2
   ATP + Acetyl-CoA + H2CO3 → H+ + ADP + Phosphate + Malonyl-CoA  (cytosol)
   Genes: PCC7424_5349 and PCC7424_5083 and PCC7424_3033 and PCC7424_4661

2. malonyl-ACP:[acyl-carrier-protein] transferase (rxn05465), EC 2.3.1.39
   Malonyl-CoA + ACP → CoA + Malonyl-acyl-carrierprotein-  (cytosol)
   Genes: PCC7424_1044

3. Octanoyl-[acyl-carrier protein]:malonyl-[acyl-carrier-protein] (rxn05343), EC 2.3.1.41
   H+ + Octanoyl-ACP + Malonyl-acyl-carrierprotein- → CO2 + 3-oxodecanoyl-acp + ACP  (cytosol)
   Genes: PCC7424_4066

4. (3R)-3-Hydroxydecanoyl-[acyl-carrier-protein]:NADP+ oxidoreductase (rxn05338), EC 1.1.1.100
   H+ + NADPH + 3-oxodecanoyl-acp → NADP + (R)-3-Hydroxydecanoyl-[acyl-carrier protein]  (cytosol)
   Genes: PCC7424_2848

5. (3R)-3-Hydroxybutanoyl-[acyl-carrier-protein] hydro-lyase (rxn05333), EC 4.2.1.58
   (R)-3-Hydroxydecanoyl-[acyl-carrier protein] → H2O + (2E)-Decenoyl-[acp]  (cytosol)
   Genes: PCC7424_2606

6. Decanoyl-[acyl-carrier protein]:malonyl-CoA (rxn05327), EC 1.3.1.10
   NADH + H+ + (2E)-Decenoyl-[acp] → NAD + Decanoyl-ACP  (cytosol)
   Genes: PCC7424_0373

7. Decanoyl-[acyl-carrier protein]:malonyl-[acyl-carrier-protein] (rxn05348), EC 2.3.1.41
   H+ + Decanoyl-ACP + Malonyl-acyl-carrierprotein- → CO2 + 3-oxododecanoyl-acp + ACP  (cytosol)
   Genes: PCC7424_4066

8. (3R)-3-Hydroxydodecanoyl-[acyl-carrier-protein]:NADP+ oxidoreductase (rxn05340), EC 1.1.1.100
   H+ + NADPH + 3-oxododecanoyl-acp → NADP + D-3-Hydroxydodecanoyl-[acp]  (cytosol)
   Genes: PCC7424_2848

9. (3R)-3-Hydroxybutanoyl-[acyl-carrier-protein] hydro-lyase (rxn05331), EC 4.2.1.58
   D-3-Hydroxydodecanoyl-[acp] → H2O + (2E)-Dodecenoyl-[acp]  (cytosol)
   Genes: PCC7424_2606

10. Dodecanoyl-[acyl-carrier protein]:malonyl-CoA (rxn05324), EC 1.3.1.10
   NADH + H+ + (2E)-Dodecenoyl-[acp] → NAD + Dodecanoyl-ACP  (cytosol)
   Genes: PCC7424_0373

11. dodecanoyl-[acyl-carrier-protein]:malonyl-[acyl-carrier-protein] (rxn05345), EC 2.3.1.41
   H+ + Dodecanoyl-ACP + Malonyl-acyl-carrierprotein- → CO2 + 3-oxotetradecanoyl-acp + ACP  (cytosol)
   Genes: PCC7424_4066

12. (3R)-3-Hydroxytetradecanoyl-[acyl-carrier-protein]:NADP+ (rxn05342), EC 1.1.1.100
   H+ + NADPH + 3-oxotetradecanoyl-acp → NADP + HMA  (cytosol)
   Genes: PCC7424_2848

13. (3R)-3-Hydroxypalmitoyl-[acyl-carrier-protein] hydro-lyase (rxn05335), EC 4.2.1.61
   HMA → H2O + (2E)-Tetradecenoyl-[acp]  (cytosol)
   Genes: PCC7424_2606

14. Tetradecanoyl-[acyl-carrier protein]:malonyl-CoA (rxn05323), EC 1.3.1.9
   NADH + H+ + (2E)-Tetradecenoyl-[acp] → NAD + Myristoyl-ACP  (cytosol)
   Genes: PCC7424_0373

15. Tetradecanoyl-[acyl-carrier protein]:malonyl-[acyl-carrier-protein] (rxn05344), EC 2.3.1.41
   H+ + Myristoyl-ACP + Malonyl-acyl-carrierprotein- → CO2 + 3-oxohexadecanoyl-acp + ACP  (cytosol)
   Genes: PCC7424_4066

16. (3R)-3-Hydroxypalmitoyl-[acyl-carrier-protein]:NADP+ oxidoreductase (rxn05336), EC 1.1.1.100
   H+ + NADPH + 3-oxohexadecanoyl-acp → NADP + R-3-hydroxypalmitoyl-acyl-carrierprotein-  (cytosol)
   Genes: PCC7424_2848

17. (3R)-3-Hydroxypalmitoyl-[acyl-carrier-protein] hydro-lyase (rxn05332), EC 4.2.1.58
   R-3-hydroxypalmitoyl-acyl-carrierprotein- → H2O + (2E)-Hexadecenoyl-[acp]  (cytosol)
   Genes: PCC7424_2606

18. Hexadecanoyl-[acyl-carrier protein]:malonyl-CoA (rxn05328), EC 1.3.1.10
   NADH + H+ + (2E)-Hexadecenoyl-[acp] → NAD + hexadecanoyl-acp  (cytosol)
   Genes: PCC7424_0373

19. 3oxoacyl-acp synthase (c18:0) (rxn07576), EC 2.3.1.41
   hexadecanoyl-acp + Malonyl-acyl-carrierprotein- → CO2 + ACP + 3-Oxostearoyl-[acp]  (cytosol)
   Genes: PCC7424_4066

20. acetyl-CoA:[acyl-carrier-protein] S-acetyltransferase (rxn05349), EC 2.3.1.38
   Acetyl-CoA + ACP → CoA + Acetyl-ACP  (cytosol)
   Genes: PCC7424_1043

21. Acyl-[acyl-carrier-protein]:malonyl-[acyl-carrier-protein] (rxn05347), EC 2.3.1.41
   H+ + Malonyl-acyl-carrierprotein- + Acetyl-ACP → CO2 + Acetoacetyl-ACP + ACP  (cytosol)
   Genes: PCC7424_4066

22. (3R)-3-Hydroxybutanoyl-[acyl-carrier protein]:NADP+ oxidoreductase (rxn05339), EC 1.1.1.100
   H+ + NADPH + Acetoacetyl-ACP → NADP + (R)-3-Hydroxybutanoyl-[acyl-carrier protein]  (cytosol)
   Genes: PCC7424_2848

23. (3R)-3-Hydroxybutanoyl-[acyl-carrier-protein] hydro-lyase (rxn05329), EC 4.2.1.58
   (R)-3-Hydroxybutanoyl-[acyl-carrier protein] → H2O + But-2-enoyl-[acyl-carrier protein]  (cytosol)
   Genes: PCC7424_2606

24. Butyryl-[acyl-carrier protein]:malonyl-CoA (rxn05353), EC 1.3.1.10
   H+ + NADPH + But-2-enoyl-[acyl-carrier protein] → NADP + Butyryl-ACP  (cytosol)
   Genes: PCC7424_0373

25. butyryl-[acyl-carrier protein]:malonyl-[acyl-carrier-protein] (rxn05346), EC 2.3.1.41
   H+ + Malonyl-acyl-carrierprotein- + Butyryl-ACP → CO2 + 3-Oxohexanoyl-[acp] + ACP  (cytosol)
   Genes: PCC7424_4066

26. (3R)-3-Hydroxyhexanoyl-[acyl-carrier-protein]:NADP+ oxidoreductase (rxn05337), EC 1.1.1.100
   H+ + NADPH + 3-Oxohexanoyl-[acp] → NADP + D-3-Hydroxyhexanoyl-[acp]  (cytosol)
   Genes: PCC7424_2848

27. (3R)-3-Hydroxybutanoyl-[acyl-carrier-protein] hydro-lyase (rxn05330), EC 4.2.1.58
   D-3-Hydroxyhexanoyl-[acp] → H2O + (2E)-Hexenoyl-[acp]  (cytosol)
   Genes: PCC7424_2606

28. Hexanoyl-[acyl-carrier protein]:malonyl-CoA (rxn05326), EC 1.3.1.10
   NADH + H+ + (2E)-Hexenoyl-[acp] → NAD + Hexanoyl-ACP  (cytosol)
   Genes: PCC7424_0373

29. hexanoyl-[acyl-carrier protein]:malonyl-[acyl-carrier-protein] (rxn05350), EC 2.3.1.41
   H+ + Hexanoyl-ACP + Malonyl-acyl-carrierprotein- → CO2 + 3-oxooctanoyl-acp + ACP  (cytosol)
   Genes: PCC7424_4066

30. (3R)-3-Hydroxyoctanoyl-[acyl-carrier-protein]:NADP+ oxidoreductase (rxn05341), EC 1.1.1.100
   H+ + NADPH + 3-oxooctanoyl-acp → NADP + (R)-3-Hydroxyoctanoyl-[acyl-carrier protein]  (cytosol)
   Genes: PCC7424_2848

31. (3R)-3-Hydroxybutanoyl-[acyl-carrier-protein] hydro-lyase (rxn05334), EC 4.2.1.58
   (R)-3-Hydroxyoctanoyl-[acyl-carrier protein] → H2O + (2E)-Octenoyl-[acp]  (cytosol)
   Genes: PCC7424_2606

32. Octanoyl-[acyl-carrier protein]:malonyl-CoA (rxn05325), EC 1.3.1.10
   NADH + H+ + (2E)-Octenoyl-[acp] → NAD + Octanoyl-ACP  (cytosol)
   Genes: PCC7424_0373

33. 3oxoacyl-acp reductase (c18:0) (rxn07577), EC 1.1.1.100
   H+ + NADPH + 3-Oxostearoyl-[acp] → NADP + 3-Hydroxystearoyl-[acp]  (cytosol)
   Genes: PCC7424_2848

34. 3hydroxyacyl-acp dehydratase (c18:0) (rxn07578), EC 4.2.1.61
   3-Hydroxystearoyl-[acp] → H2O + (2E)-Octadecenoyl-[acp]  (cytosol)
   Genes: PCC7424_2606

35. rxn07579, EC 1.3.1.10
   NADH + H+ + (2E)-Octadecenoyl-[acp] → NAD + Stearoyl-[acyl-carrier protein]  (cytosol)
   Genes: PCC7424_0373

36. Tetradecanoyl-[acyl-carrier protein]:malonyl-CoA (rxn05351), EC 1.3.1.10
   H+ + NADPH + (2E)-Tetradecenoyl-[acp] → NADP + Myristoyl-ACP  (cytosol)
   Genes: PCC7424_0373

37. beta-ketoacyl-ACP synthase (2) (rxn08766), EC 2.3.1.41
   H+ + Acetyl-CoA + Malonyl-acyl-carrierprotein- → CO2 + CoA + Acetoacetyl-ACP  (cytosol)
   Genes: PCC7424_1043

38. Palmitate:CoA ligase (AMP-forming) (rxn00947), EC 6.2.1.3
   H+ + ATP + CoA + Palmitate → PPi + AMP + Palmitoyl-CoA  (cytosol)
   Genes: PCC7424_0439 or PCC7424_0824 or PCC7424_2736 or PCC7424_4985 or PCC7424_5750 or PCC7424_5751 or PCC7424_5752 or PCC7424_5753 or PCC7424_5756 or PCC7424_5757 or PCC7424_5870 or PCC7424_5871 or PCC7424_5872